The Ceroid-Lipofuscinosis Neuronal Protein-6 (CLN6) Family (TC 9.B.386)

Transporter Classification Database family. Class 9: Incompletely Characterized Transport Systems; subclass 9.B: Putative transport proteins. 6 transport systems.

9.B.386.1.1  Ceroid-lipofuscinosis neuronal protein 6, CLN6, of 311 aas and 7 or 8 TMSs in a 3 or 4 + 4 TMS arrangement.
  Example: CLN6 of Homo sapiens
  Protein: CLN6 (Q9NWW5) - Ceroid-lipofuscinosis neuronal protein 6 - Homo sapiens (Human) - 7 TMS - Endoplasmic reticulum membrane / Multi-pass membrane protein

9.B.386.1.2  Uncharacterized protein of 274 aas and about 8 TMSs in an apparent 2 + 3 + 2 TMS arrangement.
  Example: UP of Planctomycetes bacterium (freshwater metagenome)
  Protein: RLS23225.1 - hypothetical protein DWH72_00205 - Planctomycetes bacterium - 6 TMS

9.B.386.1.3  Uncharacterized protein of 274 aas and 8 TMSs in a 2 + 3 + 2 TMS arrangement.
  Example: UP of Caldithrix sp. (marine metagenome)
  Protein: HFE64014.1 - TPA: hypothetical protein ENK14_06300 - Caldithrix sp. - 8 TMS

9.B.386.1.4  Uncharacterized protein of 211 aas and 7 TMSs in a 3 + 4 TMS arrangement.
  Example: UP of Actinobacteria bacterium (soil metagenome)
  Protein: TMK80086.1 - hypothetical protein E6G45_01360 - Actinobacteria bacterium - 7 TMS

9.B.386.1.5  Uncharacterized protein of 233 aas and 7 TMSs in a 3 + 4 TMS arrangment.
  Example: UP of Chloroflexi bacterium RBG_13_68_17 (sediment metagenome)
  Protein: OGO15652.1 - hypothetical protein A2Y93_14690 - Chloroflexi bacterium RBG_13_68_17 - 7 TMS

9.B.386.1.6  Uncharacterized protein of 233 aas and 7 TMSs in a 3 + 4 TMS arrangement.
  Example: UP of Longilinea arvoryzae
  Protein: WP_075072024.1 - hypothetical protein - Longilinea arvoryzae - 7 TMS